Gene set: PP2C-TYPE_PHOSPHATASES_GROUP_F
Species: Arabidopsis thaliana
Database: PlantGSEA
Description: PP2C-type phosphatases ,Group F
Collection: other

Genes (13):
- AT2G34740 (protein phosphatase 2C family protein)
- AT1G43900 (Protein phosphatase 2C family protein)
- PAPP2C (phytochrome-associated protein phosphatase type 2C)
- AT3G15260 (Protein phosphatase 2C family protein)
- AT5G10740 (Protein phosphatase 2C family protein)
- PIA1 (Ankyrin repeat family protein)
- AT5G53140 (Protein phosphatase 2C family protein)
- AT4G28400 (Protein phosphatase 2C family protein)
- AT1G34750 (Protein phosphatase 2C family protein)
- AT5G24940 (Protein phosphatase 2C family protein)
- WIN2 (HOPW1-1-interacting 2)
- AT1G78200 (Protein phosphatase 2C family protein)
- AT3G23360 (Protein phosphatase 2C family protein)
